N4-N-ACETYL-BETA-D-GLUCOSAMINYL-XF (cpd36319) in ModelSEED biochemistry

formula C65H107N6O45R2, charge 1; SMILES *[NH2+][C@@H](CC(=O)N[C@@H]1O[C@H](CO)[C@@H](O[C@@H]2O[C@H](CO)[C@@H](O[C@@H]3O[C@H](CO[C@H]4O[C@H](CO)[C@@H](O)[C@H](O)[C@@H]4O[C@H]4O[C@H](CO)[C@@H](O)[C@H](O)[C@H]4NC(C)=O)[C@@H](O)[C@H](O[C@H]4O[C@H](CO)[C@@H](O)[C@H](O)[C@@H]4O[C@@H]4O[C@H](CO)[C@@H](O)[C@H](O)[C@H]4NC(C)=O)[C@@H]3O[C@@H]3OC[C@@H](O)[C@H](O)[C@H]3O)[C@H](O)[C@H]2NC(C)=O)[C@H](O[C@@H]2O[C@@H](C)[C@@H](O)[C@@H](O)[C@@H]2O)[C@H]1NC(C)=O)C(*)=O

MetaCyc N4-N-ACETYL-BETA-D-GLUCOSAMINYL-XF

Formed in:
- GDP-beta-L-fucose + GnGnX-GP <=> GDP + H+ + N4-N-ACETYL-BETA-D-GLUCOSAMINYL-XF (rxn42353, EC 2.4.1.214)
Consumed in:
- 2 UDP-D-galactopyranose + N4-N-ACETYL-BETA-D-GLUCOSAMINYL-XF <=> 2 UDP + 2 H+ + Man3-GlcNAc4-Xyl-Fuc-Gal2-Proteins (rxn44595)